MNXR179600: RXN66-311-(NADP)

Reaction: NADP(+) + 4beta-methylzymosterol-4alpha-carbaldehyde = O2 + NADPH + 4alpha-hydroxymethyl-4beta-methylzymosterol
Not balanced or not checked.
Compounds:
- NADP(+) (MNXM5; chebi:58349), C21H25N7O17P3, charge -3, SMILES NC(=O)C1=CC=C[N+]([C@@H]2O[C@H](COP(=O)([O-])OP(=O)([O-])OC[C@H]3O[C@@H](N4C=NC5=C4N=CN=C5N)[C@H](OP(=O)([O-])[O-])[C@@H]3O)[C@@H](O)[C@H]2O)=C1
- 4beta-methylzymosterol-4alpha-carbaldehyde (MNXM739477; chebi:87287), C29H46O2, charge 0, SMILES CC(C)=CCC[C@@H](C)[C@H]1CC[C@H]2C3=C(CC[C@]12C)[C@@]1(C)CC[C@H](O)[C@@](C)(C=O)[C@@H]1CC3
- O2 (MNXM735438; chebi:15379), O2, charge 0, SMILES O=O
- NADPH (MNXM738702; chebi:57783), C21H26N7O17P3, charge -4, SMILES NC(=O)C1=CN([C@@H]2O[C@H](COP(=O)([O-])OP(=O)([O-])OC[C@H]3O[C@@H](N4C=NC5=C4N=CN=C5N)[C@H](OP(=O)([O-])[O-])[C@@H]3O)[C@@H](O)[C@H]2O)C=CC1
- 4alpha-hydroxymethyl-4beta-methylzymosterol (MNXM738830; chebi:87289), C29H48O2, charge 0, SMILES CC(C)=CCC[C@@H](C)[C@H]1CC[C@H]2C3=C(CC[C@]12C)[C@@]1(C)CC[C@H](O)[C@@](C)(CO)[C@@H]1CC3

The same reaction in each source database:
- ModelSEED rxn31037 (RXN66-311-(NADP); reac_1239): NADPH + O2 + 4alpha-hydroxymethyl-4beta-methyl-5alpha-cholesta-8,24-dien-3beta-ol = NADP + 4alpha-formyl-4beta-methyl-5alpha-cholesta-8,24-dien-3beta-ol
